phenethyl isothiocyanate
Mus musculus, Comparative Toxicogenomics Database, MeSH C058305

Phenethyl isothiocyanate results in decreased expression of mRNA:
- Il1b, Nos2, Ptgs2 (PMID 16373530)

Phenethyl isothiocyanate results in increased expression of mRNA:
- Cyp2a5, Hmox1 (PMID 20402460)

Phenethyl isothiocyanate results in increased phosphorylation of protein:
- Eif2s1 (PMID 27579538)

Phenethyl isothiocyanate results in increased activity of promoter:
- Gsta3 (PMID 19232536)

Phenethyl isothiocyanate affects the localization of protein:
- Nfe2l2 (PMID 20402460)

Phenethyl isothiocyanate results in increased activity of protein:
- Nqo1 (PMID 12628514)

Phenethyl isothiocyanate results in decreased phosphorylation of protein:
- Rps6kb1 (PMID 27579538)

Interactions in context:
- phenethyl isothiocyanate inhibits the reaction [Lipopolysaccharides results in increased expression of CCL2 mRNA] (PMID 20423518)
- phenethyl isothiocyanate inhibits the reaction [Lipopolysaccharides results in increased expression of CD40 mRNA] (PMID 20423518)
- phenethyl isothiocyanate inhibits the reaction [Irinotecan results in decreased expression of CLDN1 protein] (PMID 38341106)
- phenethyl isothiocyanate inhibits the reaction [Lipopolysaccharides results in increased expression of CSF2 mRNA] (PMID 20423518)
- phenethyl isothiocyanate inhibits the reaction [Lipopolysaccharides results in increased expression of CSF3 mRNA] (PMID 20423518)
- phenethyl isothiocyanate inhibits the reaction [Lipopolysaccharides results in increased expression of CXCL10 mRNA] (PMID 20423518)
- NFE2L2 protein affects the reaction [phenethyl isothiocyanate results in increased expression of CYP2A5 mRNA] (PMID 20402460)
- phenethyl isothiocyanate inhibits the reaction [Irinotecan results in increased expression of ELANE mRNA] (PMID 38341106)
- phenethyl isothiocyanate inhibits the reaction [Lipopolysaccharides results in increased expression of FOS mRNA] (PMID 20423518)
- phenethyl isothiocyanate inhibits the reaction [Lipopolysaccharides results in increased expression of GJA1 mRNA] (PMID 20423518)
- phenethyl isothiocyanate inhibits the reaction [Irinotecan results in increased expression of GPT protein] (PMID 38341106)
- NFE2L2 gene mutant form affects the reaction [phenethyl isothiocyanate promotes the reaction [lipopolysaccharide, Escherichia coli O111 B4 results in increased expression of HMOX1 protein]] (PMID 25387343)
- NFE2L2 gene mutant form inhibits the reaction [phenethyl isothiocyanate promotes the reaction [lipopolysaccharide, Escherichia coli O111 B4 results in increased expression of HMOX1 mRNA]] (PMID 25387343)
- phenethyl isothiocyanate promotes the reaction [lipopolysaccharide, Escherichia coli O111 B4 results in increased expression of HMOX1 mRNA] (PMID 25387343)
- phenethyl isothiocyanate promotes the reaction [lipopolysaccharide, Escherichia coli O111 B4 results in increased expression of HMOX1 protein] (PMID 25387343)
- phenethyl isothiocyanate inhibits the reaction [Lipopolysaccharides results in increased expression of IL10 mRNA] (PMID 20423518)
- phenethyl isothiocyanate inhibits the reaction [Lipopolysaccharides results in increased expression of IL1A mRNA] (PMID 20423518)
- phenethyl isothiocyanate inhibits the reaction [Dextran Sulfate results in increased expression of IL1B protein] (PMID 20423518)
- phenethyl isothiocyanate inhibits the reaction [Irinotecan results in increased expression of IL1B mRNA] (PMID 38341106)
- phenethyl isothiocyanate inhibits the reaction [Lipopolysaccharides results in increased expression of IL1B mRNA] (PMID 20423518)
- NFE2L2 gene mutant form inhibits the reaction [phenethyl isothiocyanate inhibits the reaction [lipopolysaccharide, Escherichia coli O111 B4 results in increased secretion of IL6 protein]] (PMID 25387343)
- phenethyl isothiocyanate inhibits the reaction [lipopolysaccharide, Escherichia coli O111 B4 results in increased expression of IL6 mRNA] (PMID 25387343)
- phenethyl isothiocyanate inhibits the reaction [lipopolysaccharide, Escherichia coli O111 B4 results in increased secretion of IL6 protein] (PMID 25387343)
- phenethyl isothiocyanate inhibits the reaction [Lipopolysaccharides results in increased expression of IL6 mRNA] (PMID 20423518)
- phenethyl isothiocyanate inhibits the reaction [Lipopolysaccharides results in increased expression of MAPK3 mRNA] (PMID 20423518)
- phenethyl isothiocyanate inhibits the reaction [Irinotecan results in increased activity of MPO protein] (PMID 38341106)
- phenethyl isothiocyanate inhibits the reaction [Irinotecan results in increased expression of MPO mRNA] (PMID 38341106)
- NFE2L2 gene mutant form inhibits the reaction [phenethyl isothiocyanate inhibits the reaction [lipopolysaccharide, Escherichia coli O111 B4 results in increased expression of PTGS2 mRNA]] (PMID 25387343)
- NFE2L2 gene mutant form inhibits the reaction [phenethyl isothiocyanate inhibits the reaction [lipopolysaccharide, Escherichia coli O111 B4 results in increased expression of PTGS2 protein]] (PMID 25387343)
- NFE2L2 gene mutant form inhibits the reaction [phenethyl isothiocyanate inhibits the reaction [lipopolysaccharide, Escherichia coli O111 B4 results in increased expression of TNF mRNA]] (PMID 25387343)
- NFE2L2 gene mutant form inhibits the reaction [phenethyl isothiocyanate inhibits the reaction [lipopolysaccharide, Escherichia coli O111 B4 results in increased secretion of TNF protein]] (PMID 25387343)
- NFE2L2 protein results in increased susceptibility to [lipopolysaccharide, Escherichia coli O111 B4 co-treated with phenethyl isothiocyanate] (PMID 25387343)
- phenethyl isothiocyanate inhibits the reaction [Lipopolysaccharides results in increased expression of NFKB1 mRNA] (PMID 20423518)
- phenethyl isothiocyanate inhibits the reaction [Lipopolysaccharides results in increased expression of NFKB2 mRNA] (PMID 20423518)
- phenethyl isothiocyanate inhibits the reaction [Lipopolysaccharides results in increased expression of NFKBIA mRNA] (PMID 20423518)
- phenethyl isothiocyanate inhibits the reaction [Irinotecan results in increased expression of NOS2 mRNA] (PMID 38341106)
- phenethyl isothiocyanate inhibits the reaction [lipopolysaccharide, Escherichia coli O111 B4 results in increased expression of NOS2 mRNA] (PMID 25387343)
- phenethyl isothiocyanate inhibits the reaction [Lipopolysaccharides results in increased activity of NOS2 protein] (PMID 12628514)
- phenethyl isothiocyanate inhibits the reaction [Irinotecan results in decreased expression of OCLN protein] (PMID 38341106)
- phenethyl isothiocyanate inhibits the reaction [Tetradecanoylphorbol Acetate results in increased activity of ODC1 protein] (PMID 12628514)
- phenethyl isothiocyanate inhibits the reaction [lipopolysaccharide, Escherichia coli O111 B4 results in increased expression of PTGS2 mRNA] (PMID 25387343)
- phenethyl isothiocyanate inhibits the reaction [lipopolysaccharide, Escherichia coli O111 B4 results in increased expression of PTGS2 protein] (PMID 25387343)
- phenethyl isothiocyanate inhibits the reaction [Lipopolysaccharides results in increased expression of REL mRNA] (PMID 20423518)
- phenethyl isothiocyanate inhibits the reaction [Lipopolysaccharides results in increased expression of RELB mRNA] (PMID 20423518)
- phenethyl isothiocyanate inhibits the reaction [Lipopolysaccharides results in increased expression of RIPK2 mRNA] (PMID 20423518)
- phenethyl isothiocyanate inhibits the reaction [Lipopolysaccharides results in increased expression of SLC20A1 mRNA] (PMID 20423518)
- phenethyl isothiocyanate inhibits the reaction [Lipopolysaccharides results in increased expression of and results in increased phosphorylation of STAT1 protein] (PMID 20423518)
- phenethyl isothiocyanate inhibits the reaction [Lipopolysaccharides results in increased expression of STAT1 mRNA] (PMID 20423518)
- phenethyl isothiocyanate inhibits the reaction [Irinotecan results in decreased expression of TJP1 protein] (PMID 38341106)
- phenethyl isothiocyanate inhibits the reaction [Irinotecan results in increased expression of TNF mRNA] (PMID 38341106)
- phenethyl isothiocyanate inhibits the reaction [lipopolysaccharide, Escherichia coli O111 B4 results in increased expression of TNF mRNA] (PMID 25387343)
- phenethyl isothiocyanate inhibits the reaction [lipopolysaccharide, Escherichia coli O111 B4 results in increased secretion of TNF protein] (PMID 25387343)
- phenethyl isothiocyanate inhibits the reaction [Lipopolysaccharides results in increased expression of TNFAIP3 mRNA] (PMID 20423518)

Effects on cell and tissue processes:
- phenethyl isothiocyanate inhibits the reaction [Irinotecan results in decreased blood circulation], in Intestines (PMID 38341106)
- phenethyl isothiocyanate inhibits the reaction [Irinotecan results in increased blood coagulation], in Cardiovascular System (PMID 38341106)
- phenethyl isothiocyanate inhibits the reaction [4-(N-methyl-N-nitrosamino)-1-(3-pyridyl)-1-butanone results in increased DNA methylation], in Lung (PMID 1893372)
- phenethyl isothiocyanate results in decreased positive regulation of TORC1 signaling, in Embryo, Mammalian, Fibroblasts (PMID 27579538)
- EIF2S1 protein modified form promotes the reaction [phenethyl isothiocyanate results in decreased positive regulation of translation], in Embryo, Mammalian, Fibroblasts (PMID 27579538)
- phenethyl isothiocyanate results in decreased positive regulation of translation, in Embryo, Mammalian, Fibroblasts (PMID 27579538)
